1,3-ditolylguanidine
Type: synthetic organic

Targets:
- σ2 (agonist, full agonist, non-selective; pKi 7.4; guinea pig; PMID 16463398)
- sigma receptor chaperone 1 (agonist, full agonist, non-selective; pKi 7.4; guinea pig; PMID 16463398)